Organism: Saccharolobus islandicus (strain L.S.2.15 / Lassen #1) (Sulfolobus islandicus)

Sub-pathway: S-adenosyl-L-methionine from L-methionine
Step 1 of 1: S-adenosylmethionine synthase, gene mat (LS215_2098), UniProt C3MJ04, EC 2.5.1.6
  L-methionine + ATP + H2O = S-adenosyl-L-methionine + phosphate + diphosphate [RHEA:21080]
  Cofactors: Mg(2+)
  Function: Catalyzes the formation of S-adenosylmethionine from methionine and ATP.
  Evidence for the pathway: by sequence model

Pathway: S-adenosyl-L-methionine biosynthesis (amino-acid biosynthesis) in Saccharolobus islandicus (strain L.S.2.15 / Lassen #1) (Sulfolobus islandicus).
